Organism: Homo sapiens
Source: DisGeNet, disease

Members (8):
CACNA1A, CACNA1H, CACNA2D2, EFHC1, GABRB3, GABRG2, JRK, KCNK9

Category: Childhood Absence Epilepsy